Complex: Anaphase-promoting core complex
Organism: Homo sapiens
Complex Portal accession: CPX-1860
Also called: Anaphase-Promoting Complex; Anaphase Promoting Complex/Cyclosome; APC/C; APC; Cyclosome; Anaphase-Promoting Complex core complex

APC, a key regulator of cell cycle progression, is a conserved cullin-RING E3 ubiqutin ligase which facilitates multiubiqutination of cell cycle proteins, including cyclins, so marking them for proteasomal destruction. Generally believed that APC acts as a scaffold that brings E2 enzymes and substrates into close proximity. APC activity is required for metaphase-anaphase transition, mitotic exit, G1 phase and DNA replication. Targets securin for destruction, which is necessary for chromosome segregation. APC seems to have similar function in meiosis. Co-activators, CDC20 (Q12834) and FRZ1/CDH1 (Q9UM11), associate with APC core complex at specific stages of cell cycle, and are thought to be involved in substrate specificity. APC-CDC20 (CPX-6087) is active in presence of high cyclin-cdk activity in M phase but after metaphase when cyclin-cdk activity decreases, FRZ1 is dephosphorylated, CDC20 is degraded and APC-FRZ1 (CPX-6088) activated.

Gene Ontology: anaphase-promoting complex-dependent catabolic process (GO:0031145); anaphase-promoting complex (GO:0005680); regulation of mitotic cell cycle (GO:0007346); regulation of meiotic cell cycle (GO:0051445)

Components:
1. CDC27 (Cell division cycle protein 27 homolog, UniProt P30260)
2. ANAPC15 (Anaphase-promoting complex subunit 15, UniProt P60006)
3. CDC16 (Cell division cycle protein 16 homolog, UniProt Q13042)
4. CDC26 (Anaphase-promoting complex subunit CDC26, UniProt Q8NHZ8)
5. ANAPC16 (Anaphase-promoting complex subunit 16, UniProt Q96DE5)
6. ANAPC13 (Anaphase-promoting complex subunit 13, UniProt Q9BS18)
7. ANAPC1 (Anaphase-promoting complex subunit 1, UniProt Q9H1A4)
8. ANAPC11 (Anaphase-promoting complex subunit 11, UniProt Q9NYG5)
9. CDC23 (Cell division cycle protein 23 homolog, UniProt Q9UJX2)
10. ANAPC7 (Anaphase-promoting complex subunit 7, UniProt Q9UJX3)
11. ANAPC5 (Anaphase-promoting complex subunit 5, UniProt Q9UJX4)
12. ANAPC4 (Anaphase-promoting complex subunit 4, UniProt Q9UJX5)
13. ANAPC2 (Anaphase-promoting complex subunit 2, UniProt Q9UJX6)
14. ANAPC10 (Anaphase-promoting complex subunit 10, UniProt Q9UM13)

EC: 6.3.2.19
EMDB maps: EMD-3388
Evidence: physical interaction evidence used in manual assertion (ECO:0000353); intact:EBI-16205617
References: PMID 16896351, PMID 9695848, PMID 15678131, PMID 16364912